furaneol
Homo sapiens, Comparative Toxicogenomics Database, MeSH C058427

Effects on cell and tissue processes:
- furaneol results in decreased cellular metabolic process, in Lung, Epithelial Cells, Cell Line (PMID 30808901)
